Source: MetaCyc pathway diagram

Processes:
1. GGPP => (+)-copalyl diphosphate
   catalysed by: levopimaradiene/abietadiene synthase; chloroplastic isopimara-7,15-diene synthase [plastid]; (13E)-labda-7,13-dien-15-ol synthase [multifunctional]; abietadiene synthase; multiradiene synthase / ent-copalyl diphosphate synthase; copalyl diphosphate synthase
2. (+)-copalyl diphosphate => diphosphate + neoabietadiene
   catalysed by: levopimaradiene/abietadiene synthase
3. NADPH + H+ + neoabietadiene + O2 => NADP+ + H2O + neoabietadienol
4. O2 + H+ + NADPH + neoabietadienol => neoabietadiene-diol + NADP+ + H2O
5. neoabietadiene-diol => neoabietadienal + H2O
6. neoabietadienal + NADPH + O2 => NADP+ + H2O + neoabietic acid

Pathway name: neoabietic acid biosynthesis

Identifier: PWY-5413
